A compound

## Properties
  Formula: C35H37ClN2O11
  Exact mass: 696.2086
  Mol weight: 697.12

## Reactions
  Novclobiocin 104 + Pyrrole-2-carbonyl-[pcp] <=> this compound (R06775)

## Pathways
  Novobiocin biosynthesis (map00401)
  Biosynthesis of secondary metabolites (map01110)

## Classification
  Secondary metabolites in pathway maps [br08011.html] > Biosynthetic pathways and modules of secondary metabolites

The compound described above: Clorobiocin
KEGG compound C12032
Also called: Chlorobiocin

## Cross-references
  CAS: 39868-96-7
  PubChem: 14187
  ChEBI: 47302
  KNApSAcK: C00017954
  PDB-CCD: CBN[PDBj]
  J-GLOBAL: J53.913I
